EC 2.7.7.41: phosphatidate cytidylyltransferase (BRENDA) (part 1 of 3)
Reaction: CTP + phosphatidate = diphosphate + CDP-diacylglycerol
Class: Transferases > Transferring phosphorus-containing groups > Nucleotidyltransferases
Synonyms: CDP-DAG synthase, CDP-DG, CDP-DG synthase, CDP-DG synthetase, CDP-diacylglyceride synthetase, CDP-diacylglycerol synthase, CDP-diacylglycerol synthetase, CDP-diglyceride pyrophosphorylase, CDP-diglyceride synthetase, CDPdiglyceride pyrophosphorylase, CDS, CDS1, CDS2, CDS3, CdsA, CTP-diacylglycerol synthetase, CTP:1,2-diacylglycerophosphate-cytidyl transferase, CTP:phosphatidate cytidylyltransferase, cytidine 5'-diphosphate diacylglycerol synthase, cytidine diphosphoglyceride pyrophosphorylase, cytidinediphosphate diacylglycerol synthase, cytidylyltransferase, phosphatidate, DAG synthetase, More, phosphatidate cytidyltransferase, phosphatidate cytidyltransferase 2, phosphatidic acid cytidylyltransferase, SJAG_00426, Tam41, Tb927.7.220, TbCDS
BRENDA pathways: CDP-diacylglycerol biosynthesis
KEGG pathways: Biosynthesis of secondary metabolites; Glycerophospholipid metabolism
MetaCyc pathways: CDP-diacylglycerol biosynthesis I; CDP-diacylglycerol biosynthesis II; CDP-diacylglycerol biosynthesis III; type I lipoteichoic acid biosynthesis (S. aureus)

McCaman, R.E.; Finnerty, W.R. Biosynthesis of cytidine diphosphate-diglyceride by a particulate fraction from Micrococcus cerificans (1968), J. Biol. Chem., 243, 5074-5080.
Organisms: Micrococcus cerificans
Natural substrates and products: CTP + phosphatidate -> diphosphate + CDPdiacylglycerol (enzyme is involved in synthesis of CDP-diglyceride, which plays a primary role in bacterial biosyntheses of essential phosphoglycerides)
Substrates and products: CTP + phosphatidate -> diphosphate + CDPdiacylglycerol (highly specific for CTP); dCTP + phosphatidate -> diphosphate + dCDPdiacylglycerol (50% of the activity with CTP)
Metals and ions: K+ (absolute requirement for); Mg2+ (stimulates, 3times more active than Mn2+, optimal activity at 10 mM); Mn2+ (stimulates); NH4+ (only about half of the activity observed with K+); Rb+ (only about half of the activity observed with K+)
Activators (+): Cutsum (enhances activity); non-ionic detergent (absolute requirement); Triton X-100 (stimulates)
Inhibitors (-): hydrazine; sodium deoxycholate; sodium lauryl sulfate; Tween 20
Specific activity: 0.1333 µmol/min/mg
pH optimum: 8
pH range: 6-9.3 (pH 6.0: about 45% of maximal activity, pH 9.3: about 40% of maximal activity)
Temperature optimum: 45 °C
Thermal stability: 55 °C (30 min, irreversible inactivation)
Purification: partial

Lin, C.H.; Lin, J.; Strickland, K.P. Bovine brain microsomal CDP-diacylglycerol synthetase: solubilization and properties (1991), Biochem. Int., 25, 299-306.
Organisms: Bos taurus
Substrates and products: CTP + phosphatidate -> diphosphate + CDPdiacylglycerol (phosphatidic acid from egg lecithin and 1-stearoyl 2-arachidonoyl phosphatidic acid are preferred substrates for the microsomal enzyme)
Activators (+): CHAPS (maximal activity at 0.5%); phosphatidylcholine (the solubilized but not the microsomal enzyme is activated)
Inhibitors (-): 5,5'-dithiobis(2-nitrobenzoic acid); cardiolipin (the solubilized but not the microsomal enzyme is strongly inhibited); CHAPS (at 0.3%); lysophosphatidylcholine (the solubilized but not the microsomal enzyme is strongly inhibited); NEM; PCMB
Localisation: microsome
Source tissue: brain

Petzold, G.L.; Agranoff, B.W. The biosynthesis of cytidine diphosphate diglyceride by embryonic chick brain (1967), J. Biol. Chem., 242, 1187-1191.
Organisms: Gallus gallus
Substrates and products: CTP + phosphatidate -> diphosphate + CDPdiacylglycerol (didecanoyl phosphatidic acid is the most active of the synthetic phosphatidic acids tested, lysophosphatidic acid is a poor substrate)
Metals and ions: Mn2+ (maximal activity at 18 mM)
Inhibitors (-): deoxycholate (partial inhibition); Mg2+ (in presence of Mn2+); palmitoyl-CoA (inhibits incorporation of CTP into CDP-diglyceride in presence or absence of added phosphatidic acid)
Localisation: particle-bound
Source tissue: brain (embryonic)
pH optimum: 7
pH range: 5.8-7.6 (pH 5.8: 60% of maximal activity, pH 7.6: about 55% of maximal activity)

Sparrow, C.P. Purification of CDPdiacylglycerol synthase from Escherichia coli (1992), Methods Enzymol., 209, 237-242.
Organisms: Escherichia coli
Natural substrates and products: CTP + phosphatidate -> diphosphate + CDPdiacylglycerol (the activity is essential for all phospholipid biosynthesis in Escherichia coli)
Substrates and products: CTP + phosphatidate -> diphosphate + CDPdiacylglycerol (the enzyme is specific for long-chain phosphatidic acid. 1-Acyl-sn-glycero-3-phosphate is not a substrate and phosphatidic acids with acyl chains shorter than 16 carbons are poor substrates); dCTP + phosphatidate -> diphosphate + dCDPdiacylglycerol
KM: 0.28 mM for phosphatidic acid; 0.58 mM for dCTP
Specific activity: 30.79 µmol/min/mg
Subunits: x * 27000, SDS-PAGE; x * 27570, calculation from gene sequence
Molecular weight: 27000 Da (x * 27000, SDS-PAGE); 27570 Da (x * 27570, calculation from gene sequence)
pH optimum: 7-8
Stability: the pure enzyme can be dialyzed, but to maintain activity the dialyzing buffer must contain 1% n-octyl-beta-D-glucopyranoside, 0.25 mM dithiothreitol and at least 200 mM salt
Storage: purified enzyme can be stored frozen for months if quick-frozen in liquid nitrogen

Carman, G.M.; Kelley, M.J. CDPdiacylglycerol synthase from yeast (1992), Methods Enzymol., 209, 242-247.
Organisms: Saccharomyces cerevisiae
Reaction and mechanism: CTP + phosphatidate = diphosphate + CDP-diacylglycerol (sequential bi-bi reaction: CDPdiacylglycerol synthase binds to CTP prior to phosphatidate and diphosphate is released prior to CDPdiacylglycerol in the reaction sequence)
Substrates and products: CTP + phosphatidate -> diphosphate + CDPdiacylglycerol
Inhibitors (-): dCTP (competitive with respect to CTP); Thiophosphatidate (competitive)
KM: 0.5 mM for phosphatidate; 1 mM for CTP (pH 6.5, 30°C)
Localisation: microsome (about 20% of enzyme is associated with); mitochondrion (main site of localization)
Molecular weight: 114000 Da
Thermal stability: 30 °C (20 min, labile above)
Stability: stable to at least 2 cycles of freezing and thawing
Storage: -80°C, in presence of 1 mM CTP the purified enzyme is 90-100% stable for at least 3 months
Purification: mitochondrial enzyme

Mok, A.Y.P.; McDougall, G.E.; McMurray, W.C. CDP-diacylglycerol synthesis in rat liver mitochondria (1992), FEBS Lett., 312, 236-240.
Organisms: Rattus norvegicus
Natural substrates and products: CTP + phosphatidate -> diphosphate + CDPdiacylglycerol
Localisation: mitochondrial membrane (inner mitochondrial membrane); mitochondrion (inner mitochondrial membrane)
Source tissue: liver

Carman, G.M.; Zaniewski, R.L.; Cousminer, J.J. CDP-diacylglycerol synthase activity in Clostridium perfringens (1982), Appl. Environ. Microbiol., 43, 81-85.
Organisms: Clostridium perfringens
Substrates and products: CTP + phosphatidate -> diphosphate + CDPdiacylglycerol
Metals and ions: Mg2+ (divalent cation required, Mn2+ or Mg2+, maximal activity at 5 mM Mg2+. Maximal activity obtained with Mg2+ is about 1.2fold greater than that obtained with Mn2+); Mn2+ (divalent cation required, Mn2+ or Mg2+, maximal activity at 1 mM Mn2+)
Activators (+): Triton X-100 (5 mM, about 9fold stimulation)
KM: 0.18 mM for CTP (pH 7.0, 30°C); 0.22 mM for phosphatidic acid (pH 7.0, 30°C)
Localisation: cell envelope (associated with cell envelope fraction)
pH optimum: 6.5-7.5
Temperature optimum: 50 °C
Temperature range: 20-60 °C (20°C: about 35% of maximal activity, 60°C: about 45% of maximal activity)
Stability: stable to at least 2 cycles of freezing and thawing
Storage: -80°C, cell envelope preparations stable for at least 2 months

Liteplo, R.G.; Sribney, M. The stimulation of rat liver microsomal CTP: phosphatidate cytidylyltransferase activity by guanosine triphosphate (1980), Biochim. Biophys. Acta, 619, 660-668.
Organisms: Rattus norvegicus
Substrates and products: CTP + phosphatidate -> diphosphate + CDPdiacylglycerol
Activators (+): GTP (stimulates)
Localisation: microsome
Source tissue: liver

Sribney, M.; Dove, J.L.; Lyman, E.M. Studies on the synthesis of CDP-diacylglycerol: stimulation by GTP and inhibition by ATP and fluoride (1977), Biochim. Biophys. Acta, 79, 749-755.
Organisms: Rattus norvegicus
Substrates and products: CTP + phosphatidate -> diphosphate + CDPdiacylglycerol
Activators (+): GTP (stimulates); GTP (maximal stimulation at 1 mM)
Inhibitors (-): ATP (3 mM 50% inhibition. 5 mM, complete inhibition); F- (20 mM, completely abolishes the stimulatory effect of GTP)
Localisation: microsome
Source tissue: liver

Gaillard, J.L.; Lubochinsky, B.; Rigomier, D. Specific inhibition of phosphatidate cytidylyltransferase from Bacillus subtilis membranes by cytidine monophosphate (1983), Biochim. Biophys. Acta, 753, 372-380.
Organisms: Bacillus subtilis
Reaction and mechanism: CTP + phosphatidate = diphosphate + CDP-diacylglycerol (ping-pong mechanism)
Substrates and products: CTP + 1,2-dipalmitoyl phosphatidic acid -> diphosphate + CDP-dipalmitoylglycerol; CTP + phosphatidate -> diphosphate + CDPdiacylglycerol; dCTP + phosphatidate -> diphosphate + dCDPdiacylglycerol
Metals and ions: K+ (stimulating effect increases with concentrations up to 75 mM); Mg2+ (maximal activity with 3-6 mM. 33% inhibition at 25 mM); Mn2+ (1 mM, 70% of the maximal activity obtained with Mg2+)
Activators (+): non-ionic detergent (absolute requirement)
Inhibitors (-): CMP; diphosphate; Hg2+ (0.1 mM, 90% inhibition); Mg2+ (33% inhibition at 25 mM Mg2+); PCMB (0.03 mM, 90% inhibition)
Ki: 0.75 mM for diphosphate (pH 7.5, 25°C); 5.6 mM for CMP (pH 7.5, 25°C)
KM: 0.26 mM for CTP (pH 7.5, 25°C); 0.26 mM for dCTP (pH 7.5, 25°C); 0.3 mM for phosphatidic acid (pH 7.5, 25°C, with 0.45 mM CTP)
Localisation: membrane (localized exclusively in the membrane fraction)
pH optimum: 7.5
pH range: 6.2-8.7 (pH 6.2: 54% of maximal activity, pH 8.7: 56% of maximal activity)
Thermal stability: 40 °C (with detergent already inactivated at); 60 °C (30 min, membranous enzyme, stable up to)

Hanenberg, A.; Heim, S.; Wissing, J.B.; Wagner, K.G. Characterization of cytidine triphosphate:phosphatidate cytidyltransferase from suspension cultured Catharanthus roseus cells (1993), Plant Sci., 88, 13-18.
Organisms: Catharanthus roseus
Substrates and products: CTP + phosphatidate -> diphosphate + CDPdiacylglycerol
Metals and ions: Ca2+ (activates at low concentrations, decrease in activity at higher concentrations); Co2+ (activates at low concentrations, decrease in activity at higher concentrations); Mg2+ (maximal activation, about 15fold, at 10 mM); Mn2+ (maximal activation, about 10fold, at 1 mM)
Activators (+): ATP (slight stimulation at high concentrations)
Inhibitors (-): ATP (slight inhibition below 0.175 mM); CDP; diphosphate; no inhibition by 1.65 mM ADP
Ki: 0.24 mM for CDP (pH 7.2, 37°C); 1.5 mM for diphosphate (pH 7.2, 37°C)
KM: 0.08 mM for phosphatidic acid (pH 7.2, 37°C); 0.17 mM for CTP (pH 7.2, 37°C)
Localisation: chloroplast envelope; endoplasmic reticulum; microsome; plasma membrane
Source tissue: cell suspension culture
pH optimum: 7.3

Sparrow, C.P.; Raetz, C.R.H. Purification and properties of the membrane-bound CDP-diglyceride synthetase from Escherichia coli (1985), J. Biol. Chem., 260, 12084-12091.
Organisms: Escherichia coli
Protein: K12 strain DH1 with plasmid pCD100 causing 53fold overproduction of the enzyme
Reaction and mechanism: CTP + phosphatidate = diphosphate + CDP-diacylglycerol (sequential mechanism)
Substrates and products: CTP + 1,2-dioleoyl phosphatidic acid -> diphosphate + CDP-dioleoylglycerol (reaction with 1-oleoyl-2-palmitoyl-phosphatidic acid at 87.5% of the activity with phosphatidic acid from egg phosphatidylcholine); CTP + 1,2-dipalmitoyl phosphatidic acid -> diphosphate + CDP-dipalmitoylglycerol (reaction with 1-oleoyl-2-palmitoyl phosphatidic acid at 4.6% of the activity with phosphatidic acid from egg phosphatidylcholine); CTP + 1-oleoyl-2-palmitoyl phosphatidic acid -> diphosphate + CDP-1-oleoyl-2-palmitoylglycerol (reaction with 1-oleoyl-2-palmitoyl phosphatidic acid at 83.4% of the activity with phosphatidic acid from egg phosphatidylcholine); CTP + 1-palmitoyl-2-oleoyl phosphatidic acid -> diphosphate + CDP-1-palmitoyl-2-oleoylglycerol (reaction with 1-oleoyl-2-palmitoyl phosphatidic acid at 99.7% of the activity with phosphatidic acid from egg phosphatidylcholine); CTP + phosphatidate <=> diphosphate + CDPdiacylglycerol (high activity with phosphatidic acid from egg phosphatidylcholine); CTP + phosphatidate <=> diphosphate + CDPdiacylglycerol (equilibrium constant is 0.22); dCTP + phosphatidate -> diphosphate + dCDPdiacylglycerol (reaction at the same rate as CTP)
Inhibitors (-): CTP
Ki: 0.59 mM for CTP (pH 7.4, 30°C)
KM: 0.28 mM for phosphatidic acid (pH 7.4, 30°C); 0.58 mM for dCTP (pH 7.4, 30°C)
Specific activity: 30.79 µmol/min/mg

Kelley, M.J.; Carman, G.M. Purification and characterization of CDP-diacylglycerol synthase from Saccharomyces cerevisiae (1987), J. Biol. Chem., 262, 14563-14570.
Organisms: Saccharomyces cerevisiae
Reaction and mechanism: CTP + phosphatidate = diphosphate + CDP-diacylglycerol (sequential bi bi reaction mechanism)
Substrates and products: CTP + phosphatidate <=> diphosphate + CDPdiacylglycerol (equilibrium constant is 0.001. Reverse reaction is favored in vitro)
Metals and ions: Mg2+ (maximal activity at 20 mM Mg2+)
Activators (+): Triton X-100 (maximal stimulation at 15 mM)
Inhibitors (-): dCTP (competitive with respect to CTP); Hg2+ (5 mM HgCl2, 78% inhibition); PCMB (5 mM, 88% inhibition); Triton X-100 (above 20 mM)
KM: 0.5 mM for phosphatidate (pH 6.5, 30°C)
kcat: 8.92 s-1 for CTP (pH 6.5, 30°C); 8.92 s-1 for phosphatidate (pH 6.5, 30°C)
Specific activity: 1.409 µmol/min/mg
Localisation: mitochondrial membrane
Subunits: two polypeptides of 54000 Da and 56000 Da are detected by SDS-PAGE, it is possible that the 54000 Da subunit is a proteolysis product of the 56000 Da subunit
Molecular weight: 114000 Da (radiation inactivation)
pH optimum: 6.5
pH range: 6-8.5 (pH 6.0: 70% of maximal activity, pH 8.5: about 70% of maximal activity)
Thermal stability: 30 °C (20 min, labile above); 60 °C (20 min, complete inactivation)
Stability: stable to at least 2 cycles of freezing and thawing
Storage: -80°C, in presence of 1 mM CTP the purified enzyme is 90-100% stable for at least 3 months

Belendiuk, G.; Mangnall, D.; Tung, B.; Westley, J.; Getz, G.S. CTP-phosphatidic acid cytidyltransferase from Saccharomyces cerevisiae. Partial purification, characterization, and kinetic behavior (1978), J. Biol. Chem., 253, 4555-4565.
Organisms: Saccharomyces cerevisiae
Substrates and products: CTP + phosphatidate <=> diphosphate + CDPdiacylglycerol
Inhibitors (-): dCTP (2.5 mM, 54% inhibition of purified enzyme; competitive with respect to CTP); diphosphate (2.5 mM, 80% inhibition of purified enzyme, noncompetitive with respect to CTP and phosphatidic acid)
Specific activity: 0.45 µmol/min/mg
Localisation: mitochondrial membrane
Subunits: two distinct protein bands of 45000 Da and 19000 Da are detected by SDS-PAGE, it is yet unclear whether this represents simple aggregation of two unrelated proteins in a monomer dimer relationship, or whether the enzyme has two distinct subunits present in a 1:4 molar ratio
Molecular weight: 400000 Da (approximately, gel filtration)
Stability: the solubilized protein is quite labile. Its stability is markedly enhanced by exchange dialysis against 10% glycerol, 20% propylene glycol, 25 mM cacodylate buffer, pH 6.5, 10 mM MgCl2
Purification: partial

Sribney, M.; Hegadorn, C.A. Biosynthesis of CDP-diacylglycerol in hog mesenteric lymph node lymphocytes (1982), J. Biochem., 60, 668-674.
Organisms: Sus scrofa
Protein: hog
Substrates and products: CTP + phosphatidate -> diphosphate + CDPdiacylglycerol (activity with phosphatidate obtained from egg lecithin which has a variety of mixed fatty acid in ester linkage. The phosphatidate has two oleoyl fatty acids is only 20% as effective as the phospatidate prepared from egg lecithin)
Metals and ions: Mg2+ (maximal stimulation at 20 mM); Mn2+ (up to 10 mM, never more than 15% as effective as Mg2+)
Activators (+): ATP (stimulates only in presence of either lecithin or sphingomyelin); cationic detergent (the phosphatidate must be emulsified in a cationic detergent for optimal activity); GTP (stimulates only in presence of either lecithin or sphingomyelin); ITP (stimulates only in presence of either lecithin or sphingomyelin); lecithin (stimulates); sphingomyelin (stimulates); UTP (stimulates only in presence of either lecithin or sphingomyelin)
Inhibitors (-): Ca2+ (2 mM, 45% inhibition, even in presence of optimal Mg2+ concentrations); cardiolipin (2 mM, 27% inhibition); Co2+ (2 mM, 58% inhibition, even in presence of optimal Mg2+ concentrations); F- (20 mM NaF, 70% inhibition); FeSO4 (2 mM, 97% inhibition, even in presence of optimal Mg2+ concentrations); lysolecithin (1 mM, 89% inhibition); oleic acid (2 mM, 84% inhibition); palmitic acid (2 mM, 76% inhibition); palmitoyl-CoA (0.5 mM, 70% inhibition); phosphatidylethanolamine (2 mM, 16% inhibition); phosphatidylinositol (2 mM, 23% inhibition); phosphatidylserine (2 mM, 46% inhibition); SDS; sodium deoxycholate; Triton X-100; Tween 20; ZWT-12 (2 mM, 86% inhibition); ZWT-14 (2 mM, 92% inhibition)
KM: 0.6 mM for CTP (pH 7.0, 37°C); 0.65 mM for phosphatidate (pH 7.0, 37°C)
Specific activity: 0.00011 µmol/min/mg
Source tissue: lymphocyte; mesenteric lymph node
pH optimum: 7 (Tris-HCl buffer); 7.5 (phosphate buffer)
Stability: -20°C, enzyme is very unstable when the disrupted lymphocyte homogenate or the isolated microsomes are stored, 75% loss of activity after 24 h. Stable for at least 1 month if stored in intact lymphocytes
Storage: -20°C, 24 h, enzyme in isolated microsomes, 75% loss of activity

Bishop, H.H.; Strickland, K.P. Studies on the formation by rat brain preparations of CDP-diglyceride from CTP and phosphatidic acids of varying fatty acid compositions (1976), Can. J. Biochem., 54, 249-260.
Organisms: Rattus norvegicus
Substrates and products: CTP + 1,2-diarachidonoyl phosphatidic acid -> diphosphate + CDP-1,2-diarachidonoylglycerol; CTP + 1,2-dicaproyl phosphatidic acid -> diphosphate + CDP-1,2-dicaproylglycerol; CTP + 1,2-dioleoyl phosphatidic acid -> diphosphate + CDP-dioleoylglycerol; CTP + 1,2-dipalmitoyl phosphatidic acid -> diphosphate + CDP-dipalmitoylglycerol; CTP + 1,2-distearoyl phosphatidic acid -> diphosphate + CDP-1,2-distearoylglycerol; CTP + 1-arachidonoyl-2-stearoyl phosphatidic acid -> diphosphate + CDP-1-arachidonoyl-2-stearoylglycerol; CTP + 1-oleoyl-2-stearoyl phosphatidic acid -> diphosphate + CDP-1-oleoyl-2-stearoylglycerol; CTP + 1-palmitoyl-2-oleoyl phosphatidic acid -> diphosphate + CDP-1-palmitoyl-2-oleoylglycerol; CTP + 1-stearoyl-2-arachidonoyl phosphatidic acid -> diphosphate + CDP-1-stearoyl-2-arachidonoylglycerol; CTP + 1-stearoyl-2-oleoyl phosphatidic acid -> diphosphate + CDP-1-stearoyl-2-oleoylglycerol; CTP + phosphatidate -> diphosphate + CDPdiacylglycerol (reaction with 1,2-dioleoylphosphatidic acid. Varying the fatty acid composition in the phosphatidic acids added exogenously gives the following order of decreasing activity: 1-stearoyl-2-oleoylphosphatidic acid, 1-oleoyl-2-stearoylphosphatidic acid, 1,2-dioleoylphosphatidic acid, 1-palmitoyl-2-oleoylphosphatidic acid, 1-stearoyl-2-arachidonoylphosphatidic acid, 1-arachidonoyl-2-stearoylphosphatidic acid, 1,2-diarachidonoylphosphatidic acid, 1,2-dicaproylphosphatidic acid, 1,2-dipalmitoylphosphatidic acid, 1,2-distearoylphosphatidic acid)
Metals and ions: Mg2+ (optimal concentration is 60 mM)
Localisation: microsome (mainly located in microsomal fraction)
Source tissue: brain; heart; kidney; liver; lung; small intestine
pH optimum: 6.8 (reaction with 1,2-dioleoylphosphatidic acid)

Sturton, R.G.; Brindley, D.N. Factors controlling the activities of phosphatidate phosphohydrolase and phosphatidate cytidylyltransferase. The effects of chlorpromazine, demethylimipramine, cinchocaine, norfenfluramine, mepyramine and magnesium ions (1977), Biochem. J., 162, 25-32.
Organisms: Rattus norvegicus
Substrates and products: CTP + phosphatidate -> diphosphate + CDPdiacylglycerol
Metals and ions: Mg2+ (stimultes)
Activators (+): Norfenfluramine (can partially replace the divalent cation requirement)
Inhibitors (-): EDTA
Localisation: microsome
Source tissue: liver

Langley, K.E.; Kennedy, E.P. Partial purification and properties of CTP:phosphatidic acid cytidylyltransferase from membranes of Escherichia coli (1978), J. Bacteriol., 136, 85-95.
Organisms: Escherichia coli
Reaction and mechanism: CTP + phosphatidate = diphosphate + CDP-diacylglycerol (sequential mechanism)
Natural substrates and products: CTP + phosphatidate -> diphosphate + CDPdiacylglycerol (the enzyme produces key intermediates in phospholipid biosynthesis)
Substrates and products: CTP + phosphatidate <=> diphosphate + CDPdiacylglycerol; dCTP + phosphatidate -> diphosphate + dCDPdiacylglycerol
Activators (+): ATP (a maximal stimulation of about 3fold with CTP as substrate and 1.25fold with dCTP)
Inhibitors (-): CDP-dipalmitin (inhibits diphosphorolysis of CDP-dipalmitin); CTP (competitive with dCTP); dCTP (competitive with respect to CTP); EDTA; SDS (0.1% w/v)
Ki: 0.48 mM for CTP (pH 7, 37°C); 0.75 mM for dCTP (pH 7, 37°C)
KM: 0.28 mM for phosphatidic acid (pH 7, 37°C); 0.9 mM for dCTP (pH 7, 37°C)
Specific activity: 0.028 µmol/min/mg
Localisation: cell envelope; membrane
pH stability: 7 (stability is good at pH 7 and dropps rapidly above)
Thermal stability: 57 °C (30 min, no loss of activity of membrane-bound enzyme, 70% loss of activity of partially purified enzyme)
Stability: solubilized enzyme is stable to freezing and thawing
Storage: -70°C, solubilized enzyme is stable for at least several months; 0-4°C, solubilized enzyme is stable for at least several weeks
Purification: partial

Van Heusden, G.P.H.; Van den Bosch, H. The influence of exogenous and of membrane-bound phosphatidate concentration on the activity of CTP: phosphatidate cytidylyltransferase and phosphatidate phosphohydrolase (1978), Eur. J. Biochem., 84, 405-412.
Organisms: Rattus norvegicus
Substrates and products: CTP + phosphatidate -> diphosphate + CDPdiacylglycerol (the enzyme shows a linear increase in activity with membrane-bound phosphatidate concentrations up to at least 100 nmol phosphatidate per mg of microsomal protein. The enzyme has a large reserve capacity and suggests that the enzyme is operating intracellularly, i.e. at phosphatidate concentrations of 5-10 mM/mg endoplasmic reticulum protein, far below the maximal capacity. The ratio of phosphatidate conversion into CDP diglyceride and 1,2-diglyceride seems to be constant for a large range of membrane-bounmd phosphatidate concentrations. The membrane-bound enzyme cannot utilize phosphatidate substrate present in heat denatured membranes, but is active on phosphatidate incorporated into membranes of phospholipid vesicles)
Localisation: microsome
Source tissue: liver

Wu, L.; Niemeyer, B.; Colley, N.; Socolich, M.; Zuker, C.S. Regulation of PLC-mediated signaling in vivo by CDP-diacylglycerol synthase (1995), Nature, 373, 216-222.
Organisms: Drosophila sp. (in: flies)
Natural substrates and products: CTP + phosphatidate -> diphosphate + CDPdiacylglycerol (the enzyme is required for the regeneration of the signalling molecule phosphatidylinositol-4,5-diphosphate from phosphatidic acid. A photoreceptor cell-specific isoform is a key regulator of phototransduction, a G-protein-coupled signalling cascade mediated by phospholipase C)
Substrates and products: CTP + phosphatidate -> diphosphate + CDPdiacylglycerol
Source tissue: eye

Weber, C.H.; Park, Y.S.; Sanker, S.; Kent, C.; Ludwig, M.L. A prototypical cytidylyltransferase: CTP:glycerol-3-phosphate cytidylyltransferase from Bacillus subtilis (1999), Structure Fold. Des., 7, 1113-1124.
Organisms: Bacillus subtilis
Substrates and products: CTP + phosphatidate -> diphosphate + CDPdiacylglycerol
Subunits: as determined from crystal structure the enzyme is a homodimer, each monomer comprises an alpha/beta fold with a central 3-2-1-4-5 parallel beta sheet
Crystal structure: hanging-drop method

Weeks, R.; Dowhan, W.; Shen, H.; Balantac, N.; Meengs, B.; Nudelman, E.; Leung, D.W. Isolation and expression of an isoform of human CDP-diacylglycerol synthase cDNA (1997), DNA Cell Biol., 16, 281-289.
Organisms: Homo sapiens
Substrates and products: CTP + phosphatidate -> diphosphate + CDPdiacylglycerol
Subunits: x * 53226, calculation from nucleotide sequence
Molecular weight: 53226 Da (x * 53226, calculation from nucleotide sequence)
pI: 7.57 (calculated from nucleotide sequence)
Cloning: expression under the control of a GAL1 promoter in a null cds1 mutant yeast strain complements its growth defect and produces enzyme activity when induced with galactose

Heacock, A.M.; Agranoff, B.W. CDP-diacylglycerol synthase from mammalian tissues (1997), Biochim. Biophys. Acta, 1348, 166-172.
Organisms: Cavia porcellus, Drosophila sp. (in: flies), Escherichia coli, Homo sapiens, Rattus norvegicus, Sus scrofa
Natural substrates and products: CTP + phosphatidate -> diphosphate + CDPdiacylglycerol (mammalian enzymes show similar efficacy for CTP and dCTP, however CTP is the preferred substrate in vivo, since dCDP-diacylglycerol is not detectable in mammalian tissues. In Escherichia coli equivalent amounts of CDP-diacylglycerol and dCDP-diacylglycerol are detected. Arabinofuranosylcytosine is also found to be incorporated into lipid in mammalian cells, suggesting that it is a substrate for the enzyme) [Cavia porcellus, Escherichia coli, Homo sapiens, Rattus norvegicus, Sus scrofa]; CTP + phosphatidate -> diphosphate + CDPdiacylglycerol (enzyme plays a central role in phospholipid biosynthesis) [Rattus norvegicus]; CTP + phosphatidate -> diphosphate + CDPdiacylglycerol (the enzyme plays a regulatory role in phototransduction by ensuring an adequate supply of phosphatidylinositol-4,5-diphosphate) [Drosophila sp. (in: flies)]; dCTP + phosphatidate -> diphosphate + dCDPdiacylglycerol (mammalian enzymes show similar efficacy for CTP and dCTP, however CTP is the preferred substrate in vivo, since dCDP-diacylglycerol is not detectable in mammalian tissues. In Escherichia coli equivalent amounts of CDP-diacylglycerol and dCDP-diacylglycerol are detected. Arabinofuranosylcytosine is also found to be incorporated into lipid in mammalian cells, suggesting that it is a substrate for the enzyme) [Cavia porcellus, Escherichia coli, Homo sapiens, Rattus norvegicus, Sus scrofa]
Substrates and products: CTP + phosphatidate -> diphosphate + CDPdiacylglycerol [Cavia porcellus, Drosophila sp. (in: flies), Escherichia coli, Homo sapiens, Rattus norvegicus, Sus scrofa]; dCTP + phosphatidate -> diphosphate + dCDPdiacylglycerol [Cavia porcellus, Homo sapiens, Rattus norvegicus, Sus scrofa]; dCTP + phosphatidate -> diphosphate + dCDPdiacylglycerol (reaction at the same rate as CTP) [Escherichia coli]
Metals and ions: Mg2+ [Escherichia coli, Sus scrofa]; Mg2+ (50-60 mM required for optimal activity) [Rattus norvegicus]
KM: 1 mM for CTP [Cavia porcellus]; 2.5 mM for phosphatidate [Cavia porcellus]
Localisation: microsome (predominantly located in) [Rattus norvegicus]; mitochondrion (5-10% of the cellular activity) [Rattus norvegicus]
Source tissue: brain [Rattus norvegicus]; eye [Drosophila sp. (in: flies)]; liver [Cavia porcellus, Rattus norvegicus]; neuronal cell line [Homo sapiens]; skeletal muscle (low activity) [Rattus norvegicus]
pH optimum: 6.8 [Rattus norvegicus]

Martin, D.; Gannoun-Zaki, L.; Bonnefoy, S.; Eldin, P.; Wengelnik, K.; Vial, H. Characterization of Plasmodium falciparum CDP-diacylglycerol synthase, a proteolytically cleaved enzyme (2000), Mol. Biochem. Parasitol., 110, 93-105.
Organisms: Plasmodium falciparum
Protein: Q9NIH5
Natural substrates and products: CTP + phosphatidate -> diphosphate + CDPdiacylglycerol (the enzyme catalyzes the synthesis of CDPdiacylglycerol, an obligatory intermediate compound in the biosynthesis of the major anionic and zwitterionic phospholipids)
Substrates and products: CTP + phosphatidate -> diphosphate + CDPdiacylglycerol
Source tissue: ring stage (the enzyme is only weakly transcribed in ring stages, while major transcription occurs in the trophozoite and schizont stages); schizont (the enzyme is only weakly transcribed in ring stages, while major transcription occurs in the trophozoite and schizont stages); trophozoite (the enzyme is only weakly transcribed in ring stages, while major transcription occurs in the trophozoite and schizont stages)
Post-translational modification: proteolytic modification (N-terminal proteolytical processing form a protein of 51000 Da and a protein of 28000 Da from the 78000 Da protein)
pI: 9.62 (calculated from nucleotide sequence for full-length enzyme)

Dowhan, W. CDP-diacylglycerol synthase of microorganisms (1997), Biochim. Biophys. Acta, 1348, 157-165.
Organisms: Escherichia coli, Saccharomyces cerevisiae
Reaction and mechanism: CTP + phosphatidate = diphosphate + CDP-diacylglycerol (sequential ordered reaction mechanism) [Escherichia coli]
Natural substrates and products: CTP + phosphatidate -> diphosphate + CDPdiacylglycerol (the enzyme is involved in the regulation of phospholipid metabolism) [Escherichia coli, Saccharomyces cerevisiae]
Substrates and products: CTP + phosphatidate -> diphosphate + CDPdiacylglycerol [Saccharomyces cerevisiae]; CTP + phosphatidate -> diphosphate + CDPdiacylglycerol (strong preference for phosphatidic acid with 16-carbon and 18-carbon length fatty acids and at least one unsaturated fatty acid) [Escherichia coli]; dCTP + phosphatidate -> diphosphate + dCDPdiacylglycerol [Saccharomyces cerevisiae]; dCTP + phosphatidate -> diphosphate + dCDPdiacylglycerol (reaction at the same rate as CTP) [Escherichia coli]
Metals and ions: K+ (stimulates) [Escherichia coli, Saccharomyces cerevisiae]; Mg2+ (required) [Escherichia coli]; Mg2+ (the only divalent cation that supports activity) [Saccharomyces cerevisiae]
Localisation: membrane (integral protein of the inner membrane) [Escherichia coli]; mitochondrion (enzyme is associated with both, the mitochondria and the endoplasmic reticulum) [Saccharomyces cerevisiae]
Molecular weight: 114000 Da (radiation inactivation) [Saccharomyces cerevisiae]

Monaco, M.E.; Feldman, M. Extraction and stabilization of mammalian CDP-diacylglycerol synthase activity (1997), Biochem. Biophys. Res. Commun., 239, 166-170.
Organisms: Rattus norvegicus
Substrates and products: CTP + phosphatidate -> diphosphate + CDPdiacylglycerol
Metals and ions: Mg2+ (required)
Activators (+): bovine serum albumin (activity is 6fold increased); GTP (activity is 2fold enhanced)
Inhibitors (-): CDP-diacylglycerol
Localisation: microsome
Source tissue: liver
Thermal stability: 22 °C (24 h, enzyme in extract from microsomal membranes loses 50% of its activity)
Storage: -72°C, the enzyme extract from microsomal membranes is indefinitely stable; 4°C, the enzyme extract from microsomal membranes is stable for at least 24 h

Lykidis, A.; Jackson, P.; Rock, C.O.; Jackowski, S. The role of CDP-diacylglycerol synthetase and phosphatidylinositol synthase activity levels in the regulation of cellular phosphatidylinositol content (1997), J. Biol. Chem., 272, 33402-33409.
Organisms: Homo sapiens
Protein: CDS1 (Q92903)
Natural substrates and products: CTP + phosphatidate -> diphosphate + CDPdiacylglycerol (the level of CDP-diacylglycerol synthetase 1 is not a critical determinant of cellular phosphatidylinositol content. This argues against a determining role of the activity in the regulation of phosphatidylinositol biosynthesis)
Substrates and products: CTP + phosphatidate -> diphosphate + CDPdiacylglycerol
Cloning: expression in COS cells